NTS: pathway-derived functional interactions
Reactome functional interaction network. Organism: Homo sapiens.

NTS is acted on by [catalysis, shared input] CYSLTR1, CYSLTR2.
NTS is acted on by [catalysis] NLN.
NTS is acted on by [expression control] ATF1, CREB1, CTCF, FOS, JUN, JUND, SPI1.
NTS is functionally linked, without direction, to [same complex, shared input] GNA11, GNA14, GNA15, GNAQ, GNB1, GNG2, NTSR1, NTSR2.